Organism: Pseudomonas aeruginosa PAO1
Location: Unknown
Specific function: metallopeptidase activity

Gene Ontology:
Function: metallopeptidase activity

Protein: conserved hypothetical protein (PA4030); also called yeeI